A KEGG ortholog group

[Reactions catalysed]
UDP-glucose + Sinapate <=> UDP + 1-O-Sinapoyl-beta-D-glucose (R02380)

[Pathways]
Phenylpropanoid biosynthesis (map00940)
Biosynthesis of secondary metabolites (map01110)

[Functional classification]
KEGG Orthology (KO) > Brite Hierarchies > Protein families: metabolism > Glycosyltransferases
Enzymes > 2. Transferases > 2.4  Glycosyltransferases > 2.4.1  Hexosyltransferases > 2.4.1.120  this ortholog
Glycosyltransferases > Others > Hydrophobic molecule

This ortholog is sinapate 1-glucosyltransferase.
KEGG ortholog K13068
Symbol: BRT1
EC: 2.4.1.120

[Genes in model organisms]
Arabidopsis thaliana (thale cress): UGT84A2, UGT84A1, UGT84A3, UGT84A4

[Cross-references]
GO: 0050284
CAZy: GT1

[References]
Sinlapadech T et al. The hyper-fluorescent trichome phenotype of the brt1 mutant of Arabidopsis is the result of a defect in a sinapic acid: UDPG glucosyltransferase. Plant J 49:655-68 (2007) doi:10.1111/j.1365-313X.2006.02984.x
